decan-1-ol + reduced [NADPH--hemoprotein reductase] + O2 = 1,7-decanediol + oxidized [NADPH--hemoprotein reductase] + H2O + H(+)
Rhea reaction RHEA:76775

Left side:
- decan-1-ol: CHEBI:28903; formula C10H22O, charge 0; SMILES CCCCCCCCCCO
- reduced [NADPH--hemoprotein reductase]: GENERIC:11964; reactive part FMNH2 (CHEBI:57618)
- O2 [dioxygen]: CHEBI:15379; formula O2, charge 0; SMILES O=O
Right side:
- 1,7-decanediol: CHEBI:195438; formula C10H22O2, charge 0; SMILES CCCC(O)CCCCCCO
- oxidized [NADPH--hemoprotein reductase]: GENERIC:11965; reactive part FMN (CHEBI:58210)
- H2O [water]: CHEBI:15377; formula H2O, charge 0; SMILES O
- H(+) [hydron]: CHEBI:15378; formula H, charge 1; SMILES [H+]
Reaction SMILES (left to right): CCCCCCCCCCO.CC1=C(C)C=C2C(=C1)NC1=C(NC(=O)NC1=O)N2C[C@H](O)[C@H](O)[C@H](O)COP(=O)([O-])[O-].O=O>>CCCC(O)CCCCCCO.CC1=C(C)C=C2C(=C1)/N=C1/C(=O)[N-]C(=O)N=C1N2C[C@H](O)[C@H](O)[C@H](O)COP(=O)([O-])[O-].[H]O[H].[H+]
Status: approved, chemically balanced.

Enzymes curated in Swiss-Prot (1 proteins, 1 organisms):
- Aspergillus terreus (strain NIH 2624 / FGSC A1156): CYP505E3, Self-sufficient cytochrome P450 monooxygenase CYP505E3 (Q0D1W9; physiological direction left-to-right; experimental; PMID:32147902)

Literature: PMID:32147902
